Curated chemical-gene interactions, Comparative Toxicogenomics Database
Organism: Rattus norvegicus

The compound results in increased expression of mRNA:
- Cyp1a1 (PMID 10103034)

The compound results in increased expression of protein:
- Cyp1a1 (PMID 10103034)

Compound: 5-nitro-2-mercaptobenzimidazole (MeSH C050222)
